One subsystem of Ankrah2021 - Genome scale metabolic model of Drosophila gut microbe Lactobacillus brevis (BioModels MODEL2002040005), a genome-scale metabolic model of Levilactobacillus brevis: 9 reactions and 8 genes.

1. NAD kinase, EC 2.7.1.23
   ATP + Nicotinamide adenine dinucleotide -> ADP + H+ + Nicotinamide adenine dinucleotide phosphate  (cytoplasm)
   Genes: LbDm2_2615

2. NAD diphosphatase, EC 3.6.1.9
   H2O + Nicotinamide adenine dinucleotide -> AMP + 2 H+ + Nicotinamide D-ribonucleotide  (cytoplasm)
   Genes: LbDm2_0137

3. Nicotinamide-nucleotide adenylyltransferase, EC 2.7.7.18
   ATP + H+ + Nicotinamide D-ribonucleotide -> Nicotinamide adenine dinucleotide + Diphosphate  (cytoplasm)
   Genes: LbDm2_0393

4. Nicotinamide-nucleotide amidase, EC 3.5.1.42
   H2O + Nicotinamide D-ribonucleotide -> Ammonium + Nicotinate D-ribonucleotide  (cytoplasm)
   Genes: LbDm2_0688

5. Nicotinate-nucleotide adenylyltransferase, EC 2.7.7.18
   ATP + H+ + Nicotinate D-ribonucleotide <-> Deamino-NAD+ + Diphosphate  (cytoplasm)
   Genes: LbDm2_0393

6. NAD synthase (nh3), EC 6.3.1.5
   ATP + Deamino-NAD+ + Ammonium -> AMP + H+ + Nicotinamide adenine dinucleotide + Diphosphate  (cytoplasm)
   Genes: LbDm2_0441

7. Nicotinamidase, EC 3.5.1.19
   H2O + Nicotinamide -> Nicotinate + Ammonium  (cytoplasm)
   Genes: LbDm2_1089

8. Nicotinic acid mononucleotide pyrophosphorylase, EC 6.3.4.21
   ATP + H2O + Nicotinate + 5-Phospho-alpha-D-ribose 1-diphosphate -> ADP + Nicotinate D-ribonucleotide + Phosphate + Diphosphate  (cytoplasm)
   Genes: LbDm2_0440 or LbDm2_0440

9. NRNMRH, EC 3.2.2.1
   H+ + Nicotinamide + D-Ribose -> H2O + N-Ribosylnicotinamide  (cytoplasm)
   Genes: LbDm2_1371 or LbDm2_1371

Genes: LbDm2_0440, LbDm2_0393, LbDm2_0441, LbDm2_2615, LbDm2_0137, LbDm2_1089, LbDm2_0688, LbDm2_1371

Subsystem: Vitamin B3 (niacin) biosynthesis